Homocysteine (part 2 of 2)
Homo sapiens, Comparative Toxicogenomics Database, MeSH D006710

- Pioglitazone inhibits the reaction [Homocysteine results in increased methylation of NOS2 promoter] (PMID 17492134)
- Zeranol inhibits the reaction [Homocysteine results in increased expression of NOS2A protein] (PMID 16757814)
- Folic Acid inhibits the reaction [Homocysteine results in decreased expression of and results in decreased activity of NOS3 protein] (PMID 17357445)
- Homocysteine results in decreased expression of and results in decreased activity of NOS3 protein (PMID 17357445)
- Zeranol inhibits the reaction [Homocysteine results in decreased expression of NOS3 protein] (PMID 16757814)
- Atorvastatin inhibits the reaction [Homocysteine results in increased expression of NOX4 mRNA] (PMID 20018284)
- NOX4 results in increased susceptibility to Homocysteine (PMID 20018284)
- [Methionine deficiency co-treated with Homocysteine] affects the expression of PRDX6 protein (PMID 17116298)
- 2-(2-amino-3-methoxyphenyl)-4H-1-benzopyran-4-one inhibits the reaction [Homocysteine results in increased expression of PTGS2 mRNA] (PMID 25888188)
- fulvic acid inhibits the reaction [Homocysteine promotes the reaction [RELA protein binds to PTGS2 promoter]] (PMID 25888188)
- fulvic acid inhibits the reaction [Homocysteine results in increased expression of PTGS2 mRNA] (PMID 25888188)
- Homocysteine promotes the reaction [RELA protein binds to PTGS2 promoter] (PMID 25888188)
- pyrazolanthrone inhibits the reaction [Homocysteine results in increased expression of PTGS2 mRNA] (PMID 25888188)
- pyrrolidine dithiocarbamic acid inhibits the reaction [Homocysteine results in increased expression of PTGS2 mRNA] (PMID 25888188)
- SN50 peptide inhibits the reaction [Homocysteine results in increased expression of PTGS2 mRNA] (PMID 25888188)
- [Methionine deficiency co-treated with Homocysteine] affects the expression of RAB1B protein (PMID 17116298)
- [Methionine deficiency co-treated with Homocysteine] affects the expression of RAB9A protein (PMID 17116298)
- 2-(2-amino-3-methoxyphenyl)-4H-1-benzopyran-4-one inhibits the reaction [Homocysteine results in increased activity of RELA protein] (PMID 25888188)
- [Adenosine co-treated with Homocysteine] affects the reaction [TNF protein affects the localization of RELA protein modified form] (PMID 24224954)
- [Adenosine co-treated with Homocysteine] affects the reaction [TNF protein results in increased phosphorylation of RELA protein] (PMID 24224954)
- pyrazolanthrone inhibits the reaction [Homocysteine results in increased activity of RELA protein] (PMID 25888188)
- [Adenosine co-treated with Homocysteine co-treated with TNF protein] results in increased cleavage of RIPK1 protein (PMID 24224954)
- [SOD2 gene SNP results in increased susceptibility to [Air Pollutants results in increased abundance of Particulate Matter]] which results in increased abundance of Homocysteine (PMID 30477822)
- [Methionine deficiency co-treated with Homocysteine] affects the expression of SSR4 protein (PMID 17116298)
- [Adenosine co-treated with Homocysteine] inhibits the reaction [TNF protein results in increased expression of TNFAIP3 mRNA] (PMID 24224954)
- [Adenosine co-treated with Homocysteine] inhibits the reaction [TNF protein results in increased expression of TNFAIP3 protein] (PMID 24224954)
- [Adenosine co-treated with Homocysteine] results in increased susceptibility to TNF protein (PMID 24224954)
- [Adenosine co-treated with Homocysteine] results in decreased expression of TNFAIP3 mRNA (PMID 24224954)
- [Adenosine co-treated with Homocysteine] results in decreased expression of TNFAIP3 protein (PMID 24224954)
- Folic Acid affects the reaction [Homocysteine affects the expression of TP53 mRNA] (PMID 29250709)
- Folic Acid affects the reaction [Homocysteine affects the expression of TP53 protein] (PMID 29250709)
- [Methionine deficiency co-treated with Homocysteine] affects the expression of VBP1 protein (PMID 17116298)
- 3,4-dihydroxyphenylethanol inhibits the reaction [Homocysteine results in increased expression of VCAM1 protein] (PMID 17586618)
- Resveratrol inhibits the reaction [Homocysteine results in increased expression of VCAM1 protein] (PMID 17586618)
- [Methionine deficiency co-treated with Homocysteine] affects the expression of VPS29 protein (PMID 17116298)
- Glycine affects the reaction [Homocysteine results in increased splicing of XBP1 mRNA] (PMID 27064126)

Effects on cell and tissue processes:
- [Ribavirin affects amino acid metabolic process] which results in decreased abundance of Homocysteine, in Lung, Cell Line, Tumor (PMID 36529159)
- Homocysteine results in increased apoptotic DNA fragmentation, in Human Umbilical Vein Endothelial Cells (PMID 16715183)
- Acetylcysteine inhibits the reaction [Homocysteine promotes the reaction [APP protein modified form results in increased apoptotic process]], in Neurons, Cell Line, Tumor (PMID 11461960)
- Acetylcysteine inhibits the reaction [Homocysteine results in increased apoptotic process], in Umbilical Veins, Endothelial Cells (PMID 19767766)
- Atorvastatin inhibits the reaction [Homocysteine results in increased apoptotic process], in Umbilical Veins, Endothelial Cells (PMID 19767766)
- Atorvastatin inhibits the reaction [Homocysteine results in increased apoptotic process], in Blood, Endothelial Cells (PMID 20018284)
- BAX protein inhibits the reaction [Cystathionine inhibits the reaction [Homocysteine results in increased apoptotic process]], in Human Umbilical Vein Endothelial Cells (PMID 31885769)
- Cystathionine inhibits the reaction [Homocysteine results in increased apoptotic process], in Human Umbilical Vein Endothelial Cells (PMID 31885769)
- diphenyleneiodonium inhibits the reaction [Homocysteine results in increased apoptotic process], in Umbilical Veins, Endothelial Cells (PMID 19767766)
- Folic Acid affects the reaction [Homocysteine affects apoptotic process], in Human Umbilical Vein Endothelial Cells (PMID 29250709)
- Glycine inhibits the reaction [Homocysteine results in increased apoptotic process], in Endothelial Cells, Cell Line, Transformed (PMID 27064126)
- Homocysteine affects apoptotic process, in Human Umbilical Vein Endothelial Cells (PMID 29250709)
- Homocysteine promotes the reaction [APP protein modified form results in increased apoptotic process], in Neurons, Cell Line, Tumor (PMID 11461960)
- Homocysteine results in increased apoptotic process, in Umbilical Veins, Endothelial Cells (PMID 19767766)
- Homocysteine results in increased apoptotic process, in Blood, Endothelial Cells (PMID 20018284)
- Homocysteine results in increased apoptotic process, in Human Umbilical Vein Endothelial Cells (PMID 19343037, 31885769)
- Homocysteine results in increased apoptotic process, in Neurons, Cell Line, Tumor (PMID 11461960)
- Homocysteine results in increased apoptotic process, in Endothelial Cells, Cell Line, Transformed (PMID 27064126)
- NOX4 mutant form inhibits the reaction [Homocysteine results in increased apoptotic process], in Blood, Endothelial Cells (PMID 20018284)
- SB 203580 inhibits the reaction [Homocysteine results in increased apoptotic process], in Umbilical Veins, Endothelial Cells (PMID 19767766)
- SB 203580 inhibits the reaction [Homocysteine results in increased apoptotic process], in Blood, Endothelial Cells (PMID 20018284)
- Simvastatin inhibits the reaction [Homocysteine results in increased apoptotic process], in Human Umbilical Vein Endothelial Cells (PMID 19343037)
- Vitamin E inhibits the reaction [Homocysteine promotes the reaction [APP protein modified form results in increased apoptotic process]], in Neurons, Cell Line, Tumor (PMID 11461960)
- Homocysteine affects ATP metabolic process, in Human Umbilical Vein Endothelial Cells, Cell Line, Transformed, Intracellular Space (PMID 33751715)
- [Homocysteine affects ATP metabolic process] which results in decreased abundance of Adenosine Triphosphate, in Human Umbilical Vein Endothelial Cells, Cell Line, Transformed, Intracellular Space (PMID 33751715)
- xestospongin C inhibits the reaction [[Homocysteine affects ATP metabolic process] which results in decreased abundance of Adenosine Triphosphate], in Human Umbilical Vein Endothelial Cells, Cell Line, Transformed, Intracellular Space (PMID 33751715)
- Homocysteine promotes the reaction [APP protein modified form results in increased calcium-mediated signaling], in Neurons, Cell Line, Tumor (PMID 11461960)
- Homocysteine results in increased calcium-mediated signaling, in Neurons, Cell Line, Tumor (PMID 11461960)
- [[Adenosine co-treated with Homocysteine] results in increased susceptibility to TNF protein] which results in increased cell death, in Hep G2 Cells (PMID 24224954)
- [[Adenosine co-treated with Homocysteine] results in increased susceptibility to TNF protein] which results in increased cell death, in Hepatocytes, Cells, Cultured (PMID 24224954)
- Ascorbic Acid affects the reaction [Homocysteine results in increased cell death], in Human Umbilical Vein Endothelial Cells (PMID 16715183)
- Homocysteine results in increased cell death, in Human Umbilical Vein Endothelial Cells (PMID 16715183)
- Vitamin E affects the reaction [Homocysteine results in increased cell death], in Human Umbilical Vein Endothelial Cells (PMID 16715183)
- Folic Acid affects the reaction [Homocysteine affects cell growth], in Human Umbilical Vein Endothelial Cells (PMID 29250709)
- Homocysteine affects cell growth, in Human Umbilical Vein Endothelial Cells (PMID 29250709)
- Glycine inhibits the reaction [Homocysteine results in decreased cell population proliferation], in Endothelial Cells, Cell Line, Transformed (PMID 27064126)
- Homocysteine promotes the reaction [Ethionine results in decreased cell population proliferation], in Neuroglia, Cell Line, Tumor (PMID 9061049)
- Homocysteine promotes the reaction [trifluoromethionine results in decreased cell population proliferation], in Neuroglia, Cell Line, Tumor (PMID 9061049)
- Homocysteine results in decreased cell population proliferation, in Endothelial Cells, Cell Line, Transformed (PMID 27064126)
- Cystathionine inhibits the reaction [Homocysteine results in decreased cellular metabolic process], in Human Umbilical Vein Endothelial Cells (PMID 31885769)
- Folic Acid affects the reaction [Homocysteine affects cellular metabolic process], in Human Umbilical Vein Endothelial Cells (PMID 29250709)
- Homocysteine affects cellular metabolic process, in Human Umbilical Vein Endothelial Cells (PMID 29250709)
- Homocysteine results in decreased cellular metabolic process, in Human Umbilical Vein Endothelial Cells, Cell Line, Transformed (PMID 33751715)
- Homocysteine results in decreased cellular metabolic process, in Human Umbilical Vein Endothelial Cells (PMID 31885769)
- Folic Acid affects the reaction [Homocysteine affects cysteine-type endopeptidase activity involved in apoptotic process], in Human Umbilical Vein Endothelial Cells (PMID 29250709)
- Homocysteine affects cysteine-type endopeptidase activity involved in apoptotic process, in Human Umbilical Vein Endothelial Cells (PMID 29250709)
- Folic Acid inhibits the reaction [Homocysteine results in decreased dimethylargininase activity], in Human Umbilical Vein Endothelial Cells (PMID 17357445)
- Folic Acid inhibits the reaction [[Homocysteine results in decreased dimethylargininase activity] which results in increased abundance of N,N-dimethylarginine], in Human Umbilical Vein Endothelial Cells (PMID 17357445)
- Homocysteine results in decreased dimethylargininase activity, in Human Umbilical Vein Endothelial Cells (PMID 17357445)
- [Homocysteine results in decreased dimethylargininase activity] which results in increased abundance of N,N-dimethylarginine, in Human Umbilical Vein Endothelial Cells (PMID 17357445)
- Homocysteine results in increased DNA synthesis involved in DNA replication, in Aorta, Muscle, Smooth, Vascular, Cells, Cultured (PMID 8550827)
- Folic Acid affects the reaction [[Homocysteine affects folic acid transport] which affects the uptake of Folic Acid], in Human Umbilical Vein Endothelial Cells (PMID 29250709)
- Homocysteine affects folic acid transport, in Human Umbilical Vein Endothelial Cells (PMID 29250709)
- [Homocysteine affects folic acid transport] which affects the uptake of Folic Acid, in Human Umbilical Vein Endothelial Cells (PMID 29250709)
- [3-deazaadenosine co-treated with Homocysteine] inhibits the reaction [Calcimycin results in increased histamine secretion mediated by immunoglobulin], in Mast Cells (PMID 6206873)
- Cystathionine inhibits the reaction [Homocysteine results in increased lactate dehydrogenase activity], in Human Umbilical Vein Endothelial Cells, Extracellular Fluid (PMID 31885769)
- Homocysteine results in increased lactate dehydrogenase activity, in Human Umbilical Vein Endothelial Cells, Extracellular Fluid (PMID 31885769)
- [Homocysteine co-treated with 3-deazaadenosine] results in decreased leukocyte chemotaxis, in Monocytes (PMID 6792274)
- Homocysteine results in decreased leukocyte chemotaxis, in Monocytes (PMID 6792274)
- Cystathionine inhibits the reaction [[Homocysteine affects regulation of mitochondrial membrane potential] which results in increased membrane depolarization], in Human Umbilical Vein Endothelial Cells, Mitochondria (PMID 31885769)
- [Homocysteine affects regulation of mitochondrial membrane potential] which results in increased membrane depolarization, in Human Umbilical Vein Endothelial Cells, Mitochondria (PMID 31885769)
- Homocysteine results in increased membrane depolarization, in Human Umbilical Vein Endothelial Cells, Mitochondria (PMID 31885769)
- Homocysteine affects mitochondria-associated endoplasmic reticulum membrane, in Human Umbilical Vein Endothelial Cells, Cell Line, Transformed, Membranes (PMID 33751715)
- Homocysteine affects mitochondrial calcium ion homeostasis, in Human Umbilical Vein Endothelial Cells, Cell Line, Transformed, Mitochondria (PMID 33751715)
- [Homocysteine affects mitochondrial calcium ion homeostasis] which results in increased abundance of Calcium, in Human Umbilical Vein Endothelial Cells, Cell Line, Transformed, Mitochondria (PMID 33751715)
- xestospongin C inhibits the reaction [[Homocysteine affects mitochondrial calcium ion homeostasis] which results in increased abundance of Calcium], in Human Umbilical Vein Endothelial Cells, Cell Line, Transformed, Mitochondria (PMID 33751715)
- [Homocysteine results in decreased mitochondrion organization] which results in increased mitochondrial fission, in Human Umbilical Vein Endothelial Cells, Cell Line, Transformed, Mitochondria (PMID 33751715)
- Homocysteine results in increased mitochondrial fission, in Human Umbilical Vein Endothelial Cells, Cell Line, Transformed, Mitochondria (PMID 33751715)
- Homocysteine results in decreased mitochondrion organization, in Human Umbilical Vein Endothelial Cells, Cell Line, Transformed, Mitochondria (PMID 33751715)
- xestospongin C inhibits the reaction [Homocysteine results in decreased mitochondrion organization], in Human Umbilical Vein Endothelial Cells, Cell Line, Transformed, Mitochondria (PMID 33751715)
- Folic Acid inhibits the reaction [[Homocysteine affects nitric oxide metabolic process] which results in decreased abundance of Nitric Oxide], in Human Umbilical Vein Endothelial Cells (PMID 17357445)
- Homocysteine affects nitric oxide metabolic process, in Human Umbilical Vein Endothelial Cells (PMID 17357445)
- [Homocysteine affects nitric oxide metabolic process] which results in decreased abundance of Nitric Oxide, in Human Umbilical Vein Endothelial Cells (PMID 17357445)
- Homocysteine affects reactive oxygen species metabolic process, in Human Umbilical Vein Endothelial Cells, Cell Line, Transformed (PMID 33751715)
- [Homocysteine affects reactive oxygen species metabolic process] which results in increased abundance of Reactive Oxygen Species, in Human Umbilical Vein Endothelial Cells, Cell Line, Transformed (PMID 33751715)
- [Cantharidin affects regulation of cellular metabolic process] which results in decreased abundance of Homocysteine, in Hepatocytes, Cell Line (PMID 32726682)
- [Levodopa affects regulation of homocysteine metabolic process] which results in increased abundance of Homocysteine, in Serum (PMID 24099722)
- Homocysteine affects regulation of mitochondrial membrane potential, in Human Umbilical Vein Endothelial Cells, Cell Line, Transformed, Mitochondria (PMID 33751715)
- Homocysteine affects regulation of mitochondrial membrane potential, in Human Umbilical Vein Endothelial Cells, Mitochondria (PMID 31885769)
- xestospongin C inhibits the reaction [Homocysteine affects regulation of mitochondrial membrane potential], in Human Umbilical Vein Endothelial Cells, Cell Line, Transformed, Mitochondria (PMID 33751715)
- Cystathionine inhibits the reaction [Homocysteine results in increased release of cytochrome c from mitochondria], in Human Umbilical Vein Endothelial Cells, Mitochondria (PMID 31885769)
- Homocysteine results in increased release of cytochrome c from mitochondria, in Human Umbilical Vein Endothelial Cells, Mitochondria (PMID 31885769)
- Acetylcysteine inhibits the reaction [Homocysteine results in increased response to oxidative stress], in Umbilical Veins, Endothelial Cells (PMID 19767766)
- Atorvastatin inhibits the reaction [Homocysteine results in increased response to oxidative stress], in Umbilical Veins, Endothelial Cells (PMID 19767766)
- Atorvastatin inhibits the reaction [Homocysteine results in increased response to oxidative stress], in Blood, Endothelial Cells (PMID 20018284)
- diphenyleneiodonium inhibits the reaction [Homocysteine results in increased response to oxidative stress], in Umbilical Veins, Endothelial Cells (PMID 19767766)
- Homocysteine results in increased response to oxidative stress, in Umbilical Veins, Endothelial Cells (PMID 19767766)
- Homocysteine results in increased response to oxidative stress, in Blood, Endothelial Cells (PMID 20018284)
- NOX4 mutant form inhibits the reaction [Homocysteine results in increased response to oxidative stress], in Blood, Endothelial Cells (PMID 20018284)
- Cystathionine inhibits the reaction [[Homocysteine affects superoxide anion generation] which results in increased abundance of Superoxides], in Human Umbilical Vein Endothelial Cells, Mitochondria (PMID 31885769)
- Homocysteine affects superoxide anion generation, in Human Umbilical Vein Endothelial Cells, Mitochondria (PMID 31885769)
- [Homocysteine affects superoxide anion generation] which results in increased abundance of Superoxides, in Human Umbilical Vein Endothelial Cells, Mitochondria (PMID 31885769)
